Perichondrium of cartilaginous tissues
Organism: Homo sapiens
Source: UniProt tissue, tissue

Members (2):
COL8A1, COL8A2